Text mining of the figure suggests these Homo sapiens genes: SMAD2, SMAD3, SMAD4, MYD88, TRAF6

Caption: Signaling pathway mediates hepatic fibrogenesis: (A) the TGF-β1/SMAD signaling pathway, and (B) TLR4 activated-MyD88/TGFβ1/NFκB pathway.
Paper: Potent natural products and herbal medicines for treating liver fibrosis. Shao-Ru Chen, et al. Chin Med. 2015;10:7. PMC4403904, F1
Pathway figure: Signaling pathway mediates hepatic fibrogenesis: (A) the TGFB1/SMAD signaling pathway, and (B) TLR4 activated-MyD88/TGFB1/NFKB pathway
